RSB1 (SGD:S000005575)
GO-CAM causal activity model. Organism: Saccharomyces cerevisiae S288C.

Annotated activities:
- RSB1 acts in sphingoid long-chain base transport (input sphinganine; input sphingosine) [PMID 12034738]
- RSB1 acts in phospholipid translocation [PMID 15342785]
- RSB1 acts in sphingoid long-chain base transport [PMID 12034738]
Other statements:
- RSB1 (located in cell periphery) [PMID 24146988]
- RSB1 (located in endoplasmic reticulum) [PMID 12034738]
- RSB1 (located in fungal-type vacuole) [PMID 26928762]
- RSB1 (located in membrane) [PMID 12034738]
- RSB1 (located in plasma membrane) [PMID 16407254]